Causal activity model. Organism: Xenopus laevis.

1. intracellular mRNA localization
   ends in: late endosome (part of axon (part of retinal ganglion cell)) [PMID 30612743]
   transports or maintains localisation of: lmnb2.L [PMID 30612743]; XB-GENE-17345680 [PMID 30612743]
   is causally upstream of, positive effect (+) step 2 (cytoplasmic translation) [mutant phenotype: PMID 24403139, PMID 30612743]

2. cytoplasmic translation
   occurs in: ribosome (adjacent to late endosome (part of axon (part of retinal ganglion cell))) [PMID 30612743]
   is causally upstream of, positive effect (+) step 4 (XB-GENE-17345680 voltage-gated monoatomic anion channel activity) [mutant phenotype: PMID 30612743]; step 3 (lmnb2.L activity) [mutant phenotype: PMID 30612743]

3. activity of lmnb2.L [author statement supported by traceable reference: PMID 30612743]
   occurs in: mitochondrion (part of axon (part of retinal ganglion cell); adjacent to late endosome (part of axon (part of retinal ganglion cell))) [PMID 30612743]

4. voltage-gated monoatomic anion channel activity, enabled by XB-GENE-17345680 [author statement supported by traceable reference, sequence orthology: PMID 30612743, PMID 8420959]
   occurs in: mitochondrial outer membrane (part of mitochondrion (part of axon (part of retinal ganglion cell); adjacent to late endosome (part of axon))) [PMID 24403139, PMID 30612743, PMID 8420959]
   part of: regulation of mitochondrial membrane potential (occurs in mitochondrion (part of axon (part of retinal ganglion cell); adjacent to late endosome (part of axon))) [PMID 30612743, PMID 8420959]

5. GTP binding, enabled by rab7a.L [mutant phenotype: PMID 24403139]
   occurs in: late endosome (part of axon (part of retinal ganglion cell)) [PMID 30612743]
   part of: ribonucleoprotein complex localization (part of intracellular mRNA localization; ends in late endosome (part of axon (part of retinal ganglion cell))) [PMID 30612743]

6. activity of sfpq.L [physical interaction: PMID 30612743]
   part of: ribonucleoprotein complex localization (part of intracellular mRNA localization; ends in late endosome (part of axon (part of retinal ganglion cell))) [PMID 30612743]

7. GTPase activity, enabled by rab7a.L [sequence orthology: PMID 19754445]
   part of: endosomal transport (input late endosome (part of axon (part of retinal ganglion cell))) [PMID 19754445]

Gene products: XB-GENE-17345680, lmnb2.L, rab7a.L, sfpq.L

Model: Axonal translation in Xenopus